Organism: Homo sapiens
Source: Vesiclepedia, tissue

Members (5):
- ANXA1, AQP2, CD24, CD9, HSPA4

Category: Amniotic fluid